TRIM25 (tripartite motif containing 25)
Signalling relations curated in SPIKE. Organism: Homo sapiens.

Downstream: TRIM25 activates (+) IFIH1 by ubiquitination [Chau 2008, PMID 18353649]
Downstream: TRIM25 activates (+) RIGI by ubiquitination [Chau 2008, PMID 18353649]
Interacts with: ZMYND10 (Y2H) [PMID 19549727]; SFN (IP) [PMID 16189514]; UBE2D4 (Y2H) [PMID 19549727]; UBE2L6 (IP) [PMID 16189514]; UBE2D1 (Y2H) [PMID 19549727]; UBE2D2 (Y2H) [PMID 19549727]; UBE2D3 (Y2H) [PMID 19549727]